Pantothenate and CoA biosynthesis in Xylella fastidiosa
Subsystem of Oliveira2022 - GSM Model of the Xylella fastidiosa’s_iMS508 (BioModels MODEL2205020002), a genome-scale metabolic model of Xylella fastidiosa. It holds 16 reactions and 13 genes.

reaction | equation | compartment | EC | gene rule | PMID
R04441__cytop: (R)-2,3-Dihydroxy-3-methylbutanoate=>3-Methyl-2-oxobutanoicacid+H2O | (R)-2,3-Dihydroxy-3-methylbutanoate -> H2O + 3-Methyl-2-oxobutanoic acid | cytoplasmic | 4.2.1.9 | B9J09_RS00410 | -
R01226__cytop: 5,10-Methylenetetrahydrofolate+3-Methyl-2-oxobutanoicacid+H2O<=>Tetrahydrofolate+2-Dehydropantoate | 5,10-Methylenetetrahydrofolate + H2O + 3-Methyl-2-oxobutanoic acid <-> Tetrahydrofolate + 2-Dehydropantoate | cytoplasmic | 2.1.2.11 | panB [B9J09_RS01010] | -
R02472__cytop: (R)-Pantoate+NADP+<=>2-Dehydropantoate+NADPH+H+ | NADP+ + (R)-Pantoate <-> NADPH + 2-Dehydropantoate + H+ | cytoplasmic | 1.1.1.169 | - | -
R01214__cytop: L-Valine+2-Oxoglutarate<=>3-Methyl-2-oxobutanoicacid+L-Glutamate | L-Valine + 2-Oxoglutarate <-> L-Glutamate + 3-Methyl-2-oxobutanoic acid | cytoplasmic | 2.6.1.42, 2.6.1.6 | B9J09_RS04695 | -
R04391__cytop: ATP+N-((R)-Pantothenoyl)-L-cysteine=>ADP+(R)-4'-Phosphopantothenoyl-L-cysteine | ATP + N-((R)-Pantothenoyl)-L-cysteine -> ADP + (R)-4\'-Phosphopantothenoyl-L-cysteine | cytoplasmic | 2.7.1.33 | B9J09_RS06205 | -
R03269__cytop: (R)-4'-Phosphopantothenoyl-L-cysteine=>Pantetheine4'-phosphate+CO2 | (R)-4\'-Phosphopantothenoyl-L-cysteine -> CO2 + Pantetheine 4\'-phosphate | cytoplasmic | 4.1.1.36 | B9J09_RS00640 | -
R03035__cytop: ATP+Pantetheine4'-phosphate<=>Diphosphate+Dephospho-CoA | ATP + Pantetheine 4\'-phosphate <-> Diphosphate + Dephospho-CoA | cytoplasmic | 2.7.7.3 | coaD [B9J09_RS09690] | -
R03036__cytop: Dephospho-CoA+H2O=>Pantetheine4'-phosphate+AMP | Dephospho-CoA + H2O -> AMP + Pantetheine 4\'-phosphate | cytoplasmic | 3.6.1.9 | B9J09_RS09080 | -
R00130__cytop: ATP+Dephospho-CoA=>ADP+CoA | Dephospho-CoA + ATP -> ADP + CoA | cytoplasmic | 2.7.1.24 | B9J09_RS10805 | -
R02971__cytop: ATP+Pantetheine=>ADP+Pantetheine4'-phosphate | Pantetheine + ATP -> ADP + Pantetheine 4\'-phosphate | cytoplasmic | 2.7.1.34, 2.7.1.33 | B9J09_RS06205 | -
R00489__cytop: L-Aspartate=>beta-Alanine+CO2 | L-Aspartate -> beta-Alanine + CO2 | cytoplasmic | 4.1.1.15, 4.1.1.11 | panD [B9J09_RS01020] | -
R02473__cytop: ATP+(R)-Pantoate+beta-Alanine=>AMP+Diphosphate+Pantothenate | beta-Alanine + (R)-Pantoate + ATP -> Diphosphate + Pantothenate + AMP | cytoplasmic | 6.3.2.1 | B9J09_RS01015 | -
R03018__cytop: ATP+Pantothenate=>ADP+D-4'-Phosphopantothenate | Pantothenate + ATP -> ADP + D-4\'-Phosphopantothenate | cytoplasmic | 2.7.1.33 | B9J09_RS06205 | -
R04231__cytop: CTP+D-4'-Phosphopantothenate+L-Cysteine=>CMP+Diphosphate+(R)-4'-Phosphopantothenoyl-L-cysteine | L-Cysteine + CTP + D-4\'-Phosphopantothenate -> Diphosphate + CMP + (R)-4\'-Phosphopantothenoyl-L-cysteine | cytoplasmic | 6.3.2.5 | B9J09_RS00640 | -
R04439__cytop: (R)-2,3-Dihydroxy-3-methylbutanoate+NADP+<=>(S)-2-Acetolactate+NADPH+H+ | NADP+ + (R)-2,3-Dihydroxy-3-methylbutanoate <-> NADPH + (S)-2-Acetolactate + H+ | cytoplasmic | 1.1.1.86, 1.1.1.383 | ilvC [B9J09_RS06060] | -
R00226__cytop: 2Pyruvate=>(S)-2-Acetolactate+CO2 | 2 Pyruvate -> (S)-2-Acetolactate + CO2 | cytoplasmic | 2.2.1.6 | B9J09_RS06070 and B9J09_RS06065 | -